# References for The PlsY/YqiH (PlsY) Family (TC 9.B.31)

Li, Z., Y. Tang, Y. Wu, S. Zhao, J. Bao, Y. Luo, and D. Li. (2017). Structural insights into the committed step of bacterial phospholipid biosynthesis. Nat Commun 8: 1691.
Yoshimura, M., T. Oshima, and N. Ogasawara. (2007). Involvement of the YneS/YgiH and PlsX proteins in phospholipid biosynthesis in both Bacillus subtilis and Escherichia coli. BMC Microbiol 7: 69.